Category: Cytochrome P450 family 27
Organism: Homo sapiens
Source: HGNC, mainclass

Members (3):
1. CYP27A1, CYP27B1, CYP27C1